A human signalling or metabolic network element (an asterisk marks a variant)

Definition:
ECM == LAMA == (ITGA+ITGB) == TLN == VCL == ACTN == ACTB/G == Z-disc

Steps:
Step 1: ECM forms a complex with LAMA (LAMA1, LAMA2).
Step 2: LAMA forms a complex with (ITGA+ITGB) ((ITGA1+ITGB1), (ITGA2+ITGB1), (ITGA3+ITGB1), (ITGA6+ITGB1), (ITGA7+ITGB1), (ITGA6+ITGB4)).
Step 3: (ITGA+ITGB) forms a complex with TLN (TLN1, TLN2).
Step 4: TLN forms a complex with VCL.
Step 5: VCL forms a complex with ACTN (ACTN2, ACTN3).
Step 6: ACTN forms a complex with ACTB/G (ACTB, ACTG1, ACTG2).
Step 7: ACTB/G forms a complex with Z-disc.

Genes:
  LAMA1; laminin subunit alpha 1 (GeneID 284217)
  LAMA2; laminin subunit alpha 2 (GeneID 3908)
  ITGA1; integrin subunit alpha 1 (GeneID 3672)
  ITGB1; integrin subunit beta 1 (GeneID 3688)
  ITGA2; integrin subunit alpha 2 (GeneID 3673)
  ITGA3; integrin subunit alpha 3 (GeneID 3675)
  ITGA6; integrin subunit alpha 6 (GeneID 3655)
  ITGA7; integrin subunit alpha 7 (GeneID 3679)
  ITGB4; integrin subunit beta 4 (GeneID 3691)
  TLN1; talin 1 (GeneID 7094)
  TLN2; talin 2 (GeneID 83660)
  VCL; vinculin (GeneID 7414)
  ACTN2; actinin alpha 2 (GeneID 88)
  ACTN3; actinin alpha 3 (GeneID 89)
  ACTB; actin beta (GeneID 60)
  ACTG1; actin gamma 1 (GeneID 71)
  ACTG2; actin gamma 2, smooth muscle (GeneID 72)

The network described above: Vinculin-talin-integrin macromolecular complex
KEGG network element N01815, Homo sapiens
Type: Reference

Network maps:
  Cytoskeleton in muscle cells (nt06539)

Pathways:
  Cytoskeleton in muscle cells (hsa04820)

References:
  Sequeira V et al. The physiological role of cardiac cytoskeleton and its alterations in heart failure. Biochim Biophys Acta 1838:700-22 (2014) doi:10.1016/j.bbamem.2013.07.011
  Henderson CA et al. Overview of the Muscle Cytoskeleton. Compr Physiol 7:891-944 (2017) doi:10.1002/cphy.c160033
  Dwyer J et al. Actin in striated muscle: recent insights into assembly and maintenance. Biophys Rev 4:17-25 (2012) doi:10.1007/s12551-011-0062-7
